[Oxidized NADPH---hemoprotein reductase] (part 2 of 3)
KEGG compound C03161

[Reactions]
* Isopentenyladenosine-5'-triphosphate + [Reduced NADPH---hemoprotein reductase] + Oxygen <=> trans-Zeatin riboside triphosphate + [Oxidized NADPH---hemoprotein reductase] + H2O (R08053)
* Isopentenyladenosine-5'-diphosphate + [Reduced NADPH---hemoprotein reductase] + Oxygen <=> trans-Zeatin riboside diphosphate + [Oxidized NADPH---hemoprotein reductase] + H2O (R08054)
* N6-(delta2-Isopentenyl)-adenosine 5'-monophosphate + [Reduced NADPH---hemoprotein reductase] + Oxygen <=> trans-Zeatin riboside monophosphate + [Oxidized NADPH---hemoprotein reductase] + H2O (R08055)
* Isopentenyl adenosine + [Reduced NADPH---hemoprotein reductase] + Oxygen <=> trans-Zeatin riboside + [Oxidized NADPH---hemoprotein reductase] + H2O (R08066)
* N6-(Delta2-Isopentenyl)-adenine + [Reduced NADPH---hemoprotein reductase] + Oxygen <=> Zeatin + [Oxidized NADPH---hemoprotein reductase] + H2O (R08068)
* Methyl farnesoate + [Reduced NADPH---hemoprotein reductase] + Oxygen <=> Juvenile hormone III + [Oxidized NADPH---hemoprotein reductase] + H2O (R08148, EC 1.14.14.127)
* L-Tryptophan + 2 [Reduced NADPH---hemoprotein reductase] + 2 Oxygen <=> Indole-3-acetaldehyde oxime + 2 [Oxidized NADPH---hemoprotein reductase] + CO2 + 3 H2O (R08160, EC 1.14.14.156)
* 3'-N-Debenzoyl-2'-deoxytaxol + [Reduced NADPH---hemoprotein reductase] + Oxygen <=> 3'-N-Debenzoyltaxol + [Oxidized NADPH---hemoprotein reductase] + H2O (R08173, EC 1.14.14.193, 1.14.-.-)
* Marmesin + [Reduced NADPH---hemoprotein reductase] + Oxygen <=> Psoralen + [Oxidized NADPH---hemoprotein reductase] + Acetone + 2 H2O (R08207, EC 1.14.14.141)
* Tegafur + [Reduced NADPH---hemoprotein reductase] + Oxygen <=> 5-FU + Succinic aldehyde + [Oxidized NADPH---hemoprotein reductase] + H2O (R08225, EC 1.14.14.-)
* Irinotecan + 2 [Reduced NADPH---hemoprotein reductase] + 2 Oxygen <=> NPC + Glutaral + 2 [Oxidized NADPH---hemoprotein reductase] + 2 H2O (R08257, EC 1.14.14.-)
* Codeine + [Reduced NADPH---hemoprotein reductase] + Oxygen <=> Norcodeine + Formaldehyde + [Oxidized NADPH---hemoprotein reductase] + H2O (R08264, EC 1.14.14.-)
* Morphine + [Reduced NADPH---hemoprotein reductase] + Oxygen <=> Normorphine + Formaldehyde + [Oxidized NADPH---hemoprotein reductase] + H2O (R08265, EC 1.14.14.1)
* Retinoate + [Reduced NADPH---hemoprotein reductase] + Oxygen <=> all-trans-18-Hydroxyretinoic acid + [Oxidized NADPH---hemoprotein reductase] + H2O (R08390, EC 1.14.14.1, 1.14.14.-)
* Retinoate + [Reduced NADPH---hemoprotein reductase] + Oxygen <=> all-trans-4-Hydroxyretinoic acid + [Oxidized NADPH---hemoprotein reductase] + H2O (R08392, EC 1.14.14.1, 1.14.14.-)
* 4'-O-Methylnorbelladine + [Reduced NADPH---hemoprotein reductase] + Oxygen <=> N-Demethylnarwedine + [Oxidized NADPH---hemoprotein reductase] + 2 H2O (R08440, EC 1.14.19.-)
* 17alpha-Hydroxypregnenolone + [Reduced NADPH---hemoprotein reductase] + Oxygen <=> Dehydroepiandrosterone + Acetate + [Oxidized NADPH---hemoprotein reductase] + H2O (R08517, EC 1.14.14.32)
* 17alpha-Hydroxyprogesterone + [Reduced NADPH---hemoprotein reductase] + Oxygen <=> Androstenedione + Acetate + [Oxidized NADPH---hemoprotein reductase] + H2O (R08518, EC 1.14.14.32)
* [Oxidized NADPH---hemoprotein reductase] + NADPH + H+ <=> [Reduced NADPH---hemoprotein reductase] + NADP+ (R08551, EC 1.6.2.4)
* L-Phenylalanine + 2 Oxygen + 2 [Reduced NADPH---hemoprotein reductase] <=> (Z)-Phenylacetaldehyde oxime + 2 [Oxidized NADPH---hemoprotein reductase] + CO2 + 3 H2O (R08652, EC 1.14.14.40)
* L-Valine + 2 Oxygen + 2 [Reduced NADPH---hemoprotein reductase] <=> (E)-2-Methylpropanal oxime + 2 [Oxidized NADPH---hemoprotein reductase] + CO2 + 3 H2O (R08663, EC 1.14.14.38)
* Homomethionine + 2 [Reduced NADPH---hemoprotein reductase] + 2 Oxygen <=> 4-Methylthiobutanaldoxime + 2 [Oxidized NADPH---hemoprotein reductase] + CO2 + 3 H2O (R08665, EC 1.14.14.42)
* 4-Methylthiobutanaldoxime + L-Cysteine + [Reduced NADPH---hemoprotein reductase] + Oxygen <=> S-(4-Methylthiobutylthiohydroximoyl)-L-cysteine + [Oxidized NADPH---hemoprotein reductase] + 2 H2O (R08666, EC 1.14.14.43)
* Dihomomethionine + 2 [Reduced NADPH---hemoprotein reductase] + 2 Oxygen <=> 5-Methylthiopentanaldoxime + 2 [Oxidized NADPH---hemoprotein reductase] + CO2 + 3 H2O (R08670, EC 1.14.14.42)
* Trihomomethionine + 2 [Reduced NADPH---hemoprotein reductase] + 2 Oxygen <=> 6-Methylthiohexanaldoxime + 2 [Oxidized NADPH---hemoprotein reductase] + CO2 + 3 H2O (R08672, EC 1.14.14.42)
* Tetrahomomethionine + 2 [Reduced NADPH---hemoprotein reductase] + 2 Oxygen <=> 7-Methylthioheptanaldoxime + 2 [Oxidized NADPH---hemoprotein reductase] + CO2 + 3 H2O (R08673, EC 1.14.14.42)
* Pentahomomethionine + 2 [Reduced NADPH---hemoprotein reductase] + 2 Oxygen <=> 8-Methylthiooctanaldoxime + 2 [Oxidized NADPH---hemoprotein reductase] + CO2 + 3 H2O (R08674, EC 1.14.14.42)
* Hexahomomethionine + 2 [Reduced NADPH---hemoprotein reductase] + 2 Oxygen <=> 9-Methylthiononanaldoxime + 2 [Oxidized NADPH---hemoprotein reductase] + CO2 + 3 H2O (R08675, EC 1.14.14.42)
* Geraniol + [Reduced NADPH---hemoprotein reductase] + Oxygen <=> (6E)-8-Hydroxygeraniol + [Oxidized NADPH---hemoprotein reductase] + H2O (R08785, EC 1.14.14.83)
* (S)-Reticuline + [Reduced NADPH---hemoprotein reductase] + Oxygen <=> (S)-Corytuberine + [Oxidized NADPH---hemoprotein reductase] + 2 H2O (R08790, EC 1.14.19.51, 1.14.21.-)
* Cinnamoyl-CoA + [Reduced NADPH---hemoprotein reductase] + Oxygen <=> p-Coumaroyl-CoA + [Oxidized NADPH---hemoprotein reductase] + H2O (R08815, EC 1.14.14.91, 1.14.13.11)
* Teasterone + [Reduced NADPH---hemoprotein reductase] + Oxygen <=> 7-Oxateasterone + [Oxidized NADPH---hemoprotein reductase] + 2 H2O (R08840, EC 1.14.14.180, 1.14.14.-)
* Typhasterol + [Reduced NADPH---hemoprotein reductase] + Oxygen <=> 7-Oxatyphasterol + [Oxidized NADPH---hemoprotein reductase] + 2 H2O (R08841, EC 1.14.14.180, 1.14.14.-)
* Sophoraflavanone B + [Reduced NADPH---hemoprotein reductase] + Oxygen <=> Leachianone G + [Oxidized NADPH---hemoprotein reductase] + H2O (R08922, EC 1.14.14.142, 1.14.13.103)
* Pulegone + [Reduced NADPH---hemoprotein reductase] + Oxygen <=> (+)-Menthofuran + [Oxidized NADPH---hemoprotein reductase] + 2 H2O (R08923, EC 1.14.14.143, 1.14.13.104)
* Dehydroepiandrosterone + Oxygen + [Reduced NADPH---hemoprotein reductase] <=> 7alpha-Hydroxydehydroepiandrosterone + [Oxidized NADPH---hemoprotein reductase] + H2O (R08961, EC 1.14.14.23)
* Demethylsuberosin + [Reduced NADPH---hemoprotein reductase] + Oxygen <=> Marmesin + [Oxidized NADPH---hemoprotein reductase] + H2O (R08997, EC 1.14.14.66)
* (+)-Columbianetin + [Reduced NADPH---hemoprotein reductase] + Oxygen <=> Angelicin + [Oxidized NADPH---hemoprotein reductase] + Acetone + 2 H2O (R09002, EC 1.14.14.148, 1.14.13.115)
* Geranylhydroquinone + [Reduced NADPH---hemoprotein reductase] + Oxygen <=> 3''-Hydroxy-geranylhydroquinone + [Oxidized NADPH---hemoprotein reductase] + H2O (R09042, EC 1.14.14.174, 1.14.13.116)
* Geranylgeraniol + [Reduced NADPH---hemoprotein reductase] + Oxygen <=> Plaunotol + [Oxidized NADPH---hemoprotein reductase] + H2O (R09122, EC 1.14.14.146, 1.14.13.110)
* L-Isoleucine + 2 Oxygen + 2 [Reduced NADPH---hemoprotein reductase] <=> (E)-2-Methylbutanal oxime + 2 [Oxidized NADPH---hemoprotein reductase] + CO2 + 3 H2O (R09403, EC 1.14.14.39)
* Hexadecanoic acid + [Reduced NADPH---hemoprotein reductase] + Oxygen <=> 16-Hydroxypalmitate + [Oxidized NADPH---hemoprotein reductase] + H2O (R09451, EC 1.14.14.80, 1.14.-.-)
* (9Z)-Octadecenoic acid + [Reduced NADPH---hemoprotein reductase] + Oxygen <=> 18-Hydroxyoleate + [Oxidized NADPH---hemoprotein reductase] + H2O (R09452, EC 1.14.14.80, 1.14.-.-)
* Germacra-1(10),4,11(13)-trien-12-ol + 2 [Reduced NADPH---hemoprotein reductase] + 2 Oxygen <=> Germacrene A acid + 2 [Oxidized NADPH---hemoprotein reductase] + 3 H2O (R09548, EC 1.14.14.95, 1.1.1.314)
* (+)-Germacrene A + [Reduced NADPH---hemoprotein reductase] + Oxygen <=> Germacra-1(10),4,11(13)-trien-12-ol + [Oxidized NADPH---hemoprotein reductase] + H2O (R09549, EC 1.14.14.95, 1.14.13.123)
* 5-Epiaristolochene + 2 [Reduced NADPH---hemoprotein reductase] + 2 Oxygen <=> Capsidiol + 2 [Oxidized NADPH---hemoprotein reductase] + 2 H2O (R09573, EC 1.14.14.149, 1.14.13.119)
* Germacrene A acid + [Reduced NADPH---hemoprotein reductase] + Oxygen <=> Costunolide + [Oxidized NADPH---hemoprotein reductase] + 2 H2O (R09575, EC 1.14.14.150, 1.14.13.120)
* Vetispiradiene + [Reduced NADPH---hemoprotein reductase] + Oxygen <=> Solavetivol + [Oxidized NADPH---hemoprotein reductase] + H2O (R09576, EC 1.14.14.151, 1.14.13.121)
* Solavetivol + [Reduced NADPH---hemoprotein reductase] + Oxygen <=> Solavetivone + [Oxidized NADPH---hemoprotein reductase] + 2 H2O (R09577, EC 1.14.14.151, 1.14.13.121)
* L-Phenylalanine + 2 Oxygen + 2 [Reduced NADPH---hemoprotein reductase] <=> (E)-Phenylacetaldoxime + 2 [Oxidized NADPH---hemoprotein reductase] + CO2 + 3 H2O (R09578, EC 1.14.14.40)
* L-Phenylalanine + Oxygen + [Reduced NADPH---hemoprotein reductase] <=> N-Hydroxy-L-phenylalanine + [Oxidized NADPH---hemoprotein reductase] + H2O (R09579, EC 1.14.14.40)
* N-Hydroxy-L-phenylalanine + Oxygen + [Reduced NADPH---hemoprotein reductase] <=> N,N-Dihydroxy-L-phenylalanine + [Oxidized NADPH---hemoprotein reductase] + H2O (R09580, EC 1.14.14.40)
* L-Tryptophan + [Reduced NADPH---hemoprotein reductase] + Oxygen <=> N-Hydroxy-L-tryptophan + [Oxidized NADPH---hemoprotein reductase] + H2O (R09583, EC 1.14.14.156, 1.14.13.125)
* N-Hydroxy-L-tryptophan + [Reduced NADPH---hemoprotein reductase] + Oxygen <=> N,N-Dihydroxy-L-tryptophan + [Oxidized NADPH---hemoprotein reductase] + H2O (R09584, EC 1.14.14.156, 1.14.13.125)
* Pratensein + [Reduced NADPH---hemoprotein reductase] + Oxygen <=> 5-Hydroxypseudobaptigenin + [Oxidized NADPH---hemoprotein reductase] + 2 H2O (R09602, EC 1.14.19.63, 1.14.21.8)
* beta-Amyrin + [Reduced NADPH---hemoprotein reductase] + Oxygen <=> 24-Hydroxy-beta-amyrin + [Oxidized NADPH---hemoprotein reductase] + H2O (R09604, EC 1.14.14.134)
* Sophoradiol + [Reduced NADPH---hemoprotein reductase] + Oxygen <=> Soyasapogenol B + [Oxidized NADPH---hemoprotein reductase] + H2O (R09605, EC 1.14.14.134)
* beta-Amyrin + [Reduced NADPH---hemoprotein reductase] + Oxygen <=> 11alpha-Hydroxy-beta-amyrin + H2O + [Oxidized NADPH---hemoprotein reductase] (R09815, EC 1.14.14.152, 1.14.13.134)
* 11alpha-Hydroxy-beta-amyrin + [Reduced NADPH---hemoprotein reductase] + Oxygen <=> 11-Oxo-beta-amyrin + 2 H2O + [Oxidized NADPH---hemoprotein reductase] (R09816, EC 1.14.14.152, 1.14.13.134)
* beta-Amyrin + 2 [Reduced NADPH---hemoprotein reductase] + 2 Oxygen <=> 11-Oxo-beta-amyrin + 3 H2O + 2 [Oxidized NADPH---hemoprotein reductase] (R09817, EC 1.14.14.152, 1.14.13.134)
* ent-Isokaurene + Oxygen + [Reduced NADPH---hemoprotein reductase] <=> ent-2alpha-Hydroxyisokaurene + H2O + [Oxidized NADPH---hemoprotein reductase] (R09861, EC 1.14.14.76, 1.14.13.143)
* 9beta-Pimara-7,15-diene + Oxygen + [Reduced NADPH---hemoprotein reductase] <=> 9beta-Pimara-7,15-dien-19-ol + [Oxidized NADPH---hemoprotein reductase] + H2O (R09862, EC 1.14.14.111, 1.14.13.144)
* 9beta-Pimara-7,15-dien-19-ol + Oxygen + [Reduced NADPH---hemoprotein reductase] <=> 9beta-Pimara-7,15-dien-19-al + [Oxidized NADPH---hemoprotein reductase] + 2 H2O (R09863, EC 1.14.14.111, 1.14.13.144)
* 9beta-Pimara-7,15-dien-19-al + Oxygen + [Reduced NADPH---hemoprotein reductase] <=> 9beta-Pimara-7,15-dien-19-oate + [Oxidized NADPH---hemoprotein reductase] + H2O (R09864, EC 1.14.14.111)
* 9beta-Pimara-7,15-diene + 3 Oxygen + 3 [Reduced NADPH---hemoprotein reductase] <=> 9beta-Pimara-7,15-dien-19-oate + 3 [Oxidized NADPH---hemoprotein reductase] + 4 H2O (R09865, EC 1.14.14.111)
* ent-Cassa-12,15-diene + Oxygen + [Reduced NADPH---hemoprotein reductase] <=> ent-11beta-Hydroxycassa-12,15-diene + [Oxidized NADPH---hemoprotein reductase] + H2O (R09866, EC 1.14.14.112, 1.14.13.145)
* Taxusin + [Reduced NADPH---hemoprotein reductase] + Oxygen <=> 7beta-Hydroxytaxusin + [Oxidized NADPH---hemoprotein reductase] + H2O (R09868, EC 1.14.14.182, 1.14.13.147)
* Stemod-13(17)-ene + 3 Oxygen + 3 [Reduced NADPH---hemoprotein reductase] <=> syn-Stemoden-19-oate + 3 [Oxidized NADPH---hemoprotein reductase] + 4 H2O (R09921, EC 1.14.14.111, 1.14.13.144)
* (+)-Linalool + [Reduced NADPH---hemoprotein reductase] + Oxygen <=> (6E)-8-Hydroxylinalool + [Oxidized NADPH---hemoprotein reductase] + H2O (R09922, EC 1.14.14.84)
* (-)-Linalool + [Reduced NADPH---hemoprotein reductase] + Oxygen <=> (6E)-8-Hydroxylinalool + [Oxidized NADPH---hemoprotein reductase] + H2O (R09923, EC 1.14.14.84)
* (6E)-8-Hydroxylinalool + [Reduced NADPH---hemoprotein reductase] + Oxygen <=> (6E)-8-Oxolinalool + [Oxidized NADPH---hemoprotein reductase] + 2 H2O (R09924, EC 1.14.14.84)
* Linalool + 2 [Reduced NADPH---hemoprotein reductase] + 2 Oxygen <=> (6E)-8-Oxolinalool + 2 [Oxidized NADPH---hemoprotein reductase] + 3 H2O (R09925, EC 1.14.14.84)
* Humulene + Oxygen + [Reduced NADPH---hemoprotein reductase] <=> 10-Hydroxy-alpha-humulene + [Oxidized NADPH---hemoprotein reductase] + H2O (R09934, EC 1.14.14.113, 1.14.13.150)
* Amorpha-4,11-diene + Oxygen + [Reduced NADPH---hemoprotein reductase] <=> Artemisinic alcohol + [Oxidized NADPH---hemoprotein reductase] + H2O (R10023, EC 1.14.14.114, 1.14.13.158)
* Artemisinic alcohol + Oxygen + [Reduced NADPH---hemoprotein reductase] <=> Artemisinic aldehyde + [Oxidized NADPH---hemoprotein reductase] + 2 H2O (R10024, EC 1.14.14.114, 1.14.13.158)
* Artemisinic aldehyde + Oxygen + [Reduced NADPH---hemoprotein reductase] <=> Artemisinate + [Oxidized NADPH---hemoprotein reductase] + H2O (R10025, EC 1.14.14.114, 1.14.13.158)
* Amorpha-4,11-diene + 3 Oxygen + 3 [Reduced NADPH---hemoprotein reductase] <=> Artemisinate + 3 [Oxidized NADPH---hemoprotein reductase] + 4 H2O (R10026, EC 1.14.14.114, 1.14.13.158)
* L-Isoleucine + Oxygen + [Reduced NADPH---hemoprotein reductase] <=> N-Hydroxy-L-isoleucine + [Oxidized NADPH---hemoprotein reductase] + H2O (R10027, EC 1.14.14.38, 1.14.14.39)
* N-Hydroxy-L-isoleucine + Oxygen + [Reduced NADPH---hemoprotein reductase] <=> N,N-Dihydroxy-L-isoleucine + [Oxidized NADPH---hemoprotein reductase] + H2O (R10028, EC 1.14.14.38, 1.14.14.39)
* L-Valine + Oxygen + [Reduced NADPH---hemoprotein reductase] <=> N-Hydroxy-L-valine + [Oxidized NADPH---hemoprotein reductase] + H2O (R10031, EC 1.14.14.38, 1.14.14.39)
* N-Hydroxy-L-valine + Oxygen + [Reduced NADPH---hemoprotein reductase] <=> N,N-Dihydroxy-L-valine + [Oxidized NADPH---hemoprotein reductase] + H2O (R10032, EC 1.14.14.38, 1.14.14.39)
* ent-Kaurene + 3 [Reduced NADPH---hemoprotein reductase] + 3 Oxygen <=> Kaur-16-en-18-oic acid + 3 [Oxidized NADPH---hemoprotein reductase] + 4 H2O (R10066, EC 1.14.14.86, 1.14.13.78)
* Kaur-16-en-18-oic acid + 3 [Reduced NADPH---hemoprotein reductase] + 3 Oxygen <=> Gibberellin A12 + 3 [Oxidized NADPH---hemoprotein reductase] + 4 H2O (R10067, EC 1.14.14.107, 1.14.13.79)
* Flavanone + 2 [Reduced NADPH---hemoprotein reductase] + 2 Oxygen <=> 3',5'-Dihydroxyflavanone + 2 [Oxidized NADPH---hemoprotein reductase] + 2 H2O (R10069, EC 1.14.14.81)
* Vetispiradiene + 2 [Reduced NADPH---hemoprotein reductase] + 2 Oxygen <=> Solavetivone + 2 [Oxidized NADPH---hemoprotein reductase] + 3 H2O (R10073, EC 1.14.14.151, 1.14.13.121)
* 1,8-Cineole + [Reduced NADPH---hemoprotein reductase] + Oxygen <=> 2-exo-Hydroxy-1,8-cineole + [Oxidized NADPH---hemoprotein reductase] + H2O (R10076, EC 1.14.14.56, 1.14.13.157)
* Abietinol + [Reduced NADPH---hemoprotein reductase] + Oxygen <=> Abieta-7,13-dien-18,18-diol + [Oxidized NADPH---hemoprotein reductase] + H2O (R10077, EC 1.14.14.145, 1.14.13.109)
* Quercetin + [Reduced NADPH---hemoprotein reductase] + Oxygen <=> Myricetin + [Oxidized NADPH---hemoprotein reductase] + H2O (R10258, EC 1.14.14.81, 1.14.13.88)
* Luteolin + [Reduced NADPH---hemoprotein reductase] + Oxygen <=> Tricetin + [Oxidized NADPH---hemoprotein reductase] + H2O (R10260, EC 1.14.14.81, 1.14.13.88)
* 11-Oxo-beta-amyrin + Oxygen + [Reduced NADPH---hemoprotein reductase] <=> 30-Hydroxy-11-oxo-beta-amyrin + [Oxidized NADPH---hemoprotein reductase] + H2O (R10313, EC 1.14.14.115, 1.14.13.173)
* 30-Hydroxy-11-oxo-beta-amyrin + Oxygen + [Reduced NADPH---hemoprotein reductase] <=> Glycyrrhetaldehyde + [Oxidized NADPH---hemoprotein reductase] + 2 H2O (R10314, EC 1.14.14.115, 1.14.13.173)
* Glycyrrhetaldehyde + Oxygen + [Reduced NADPH---hemoprotein reductase] <=> Glycyrrhetinate + [Oxidized NADPH---hemoprotein reductase] + H2O (R10315, EC 1.14.14.115, 1.14.13.173)
* 11-Oxo-beta-amyrin + 3 Oxygen + 3 [Reduced NADPH---hemoprotein reductase] <=> Glycyrrhetinate + 3 [Oxidized NADPH---hemoprotein reductase] + 4 H2O (R10316, EC 1.14.14.115, 1.14.13.173)
* (1'S)-Averantin + [Reduced NADPH---hemoprotein reductase] + Oxygen <=> (1'S,5'S)-5'-Hydroxyaverantin + [Oxidized NADPH---hemoprotein reductase] + H2O (R10317, EC 1.14.14.116, 1.14.13.174)
* (1'S)-Averantin + [Reduced NADPH---hemoprotein reductase] + Oxygen <=> (1'S,5'R)-5'-Hydroxyaverantin + [Oxidized NADPH---hemoprotein reductase] + H2O (R10318, EC 1.14.14.116, 1.14.13.174)
* O-Methylsterigmatocystin + 2 [Reduced NADPH---hemoprotein reductase] + 2 Oxygen <=> Aflatoxin B1 + 2 [Oxidized NADPH---hemoprotein reductase] + H2O + Methanol + CO2 (R10319, EC 1.14.14.117, 1.14.13.175)
* Dihydro-O-methylsterigmatocystin + 2 [Reduced NADPH---hemoprotein reductase] + 2 Oxygen <=> Aflatoxin B2 + 2 [Oxidized NADPH---hemoprotein reductase] + H2O + Methanol + CO2 (R10320, EC 1.14.14.117, 1.14.13.175)
* Tryprostatin B + [Reduced NADPH---hemoprotein reductase] + Oxygen <=> 6-Hydroxytryprostatin B + [Oxidized NADPH---hemoprotein reductase] + H2O (R10321, EC 1.14.14.118, 1.14.13.176)
* Fumitremorgin C + 2 [Reduced NADPH---hemoprotein reductase] + 2 Oxygen <=> 12alpha,13alpha-Dihydroxyfumitremorgin C + 2 [Oxidized NADPH---hemoprotein reductase] + 2 H2O (R10414, EC 1.14.14.119, 1.14.13.177)
* Tryprostatin A + [Reduced NADPH---hemoprotein reductase] + Oxygen <=> Fumitremorgin C + [Oxidized NADPH---hemoprotein reductase] + 2 H2O (R10416, EC 1.14.19.71, 1.14.21.10)
* Testosterone + 3 Oxygen + 3 [Reduced NADPH---hemoprotein reductase] <=> Estradiol-17beta + Formate + 4 H2O + 3 [Oxidized NADPH---hemoprotein reductase] (R10511, EC 1.14.14.14)
* Androstenedione + 3 Oxygen + 3 [Reduced NADPH---hemoprotein reductase] <=> Estrone + Formate + 4 H2O + 3 [Oxidized NADPH---hemoprotein reductase] (R10515, EC 1.14.14.14)
* Dammarenediol-II + [Reduced NADPH---hemoprotein reductase] + Oxygen <=> Protopanaxadiol + [Oxidized NADPH---hemoprotein reductase] + H2O (R10540, EC 1.14.14.120, 1.14.13.183)
* (E,E)-Geranyllinalool + [Reduced NADPH---hemoprotein reductase] + Oxygen <=> (E,E)-4,8,12-Trimethyltrideca-1,3,7,11-tetraene + But-3-en-2-one + [Oxidized NADPH---hemoprotein reductase] + 2 H2O (R10562, EC 1.14.14.58, 1.14.-.-)
* Protopanaxadiol + [Reduced NADPH---hemoprotein reductase] + Oxygen <=> Protopanaxatriol + [Oxidized NADPH---hemoprotein reductase] + H2O (R10591, EC 1.14.14.121, 1.14.13.184)
* 6-Deoxocastasterone + 2 Oxygen + 2 [Reduced NADPH---hemoprotein reductase] <=> Castasterone + 3 H2O + 2 [Oxidized NADPH---hemoprotein reductase] (R10669, EC 1.14.14.179, 1.14.-.-)
* L-Tyrosine + 2 Oxygen + 2 [Reduced NADPH---hemoprotein reductase] <=> (E)-4-Hydroxyphenylacetaldehyde oxime + 2 [Oxidized NADPH---hemoprotein reductase] + 3 H2O + CO2 (R10671, EC 1.14.14.36)
* 6-Deoxocastasterone + 3 Oxygen + 3 [Reduced NADPH---hemoprotein reductase] <=> Brassinolide + 4 H2O + 3 [Oxidized NADPH---hemoprotein reductase] (R10682, EC 1.14.-.-)
* 6-Deoxotyphasterol + 3 Oxygen + 3 [Reduced NADPH---hemoprotein reductase] <=> 7-Oxatyphasterol + 4 H2O + 3 [Oxidized NADPH---hemoprotein reductase] (R10683, EC 1.14.-.-)
* 6-Deoxoteasterone + 3 Oxygen + 3 [Reduced NADPH---hemoprotein reductase] <=> 7-Oxateasterone + 4 H2O + 3 [Oxidized NADPH---hemoprotein reductase] (R10684, EC 1.14.-.-)
* Phylloquinone + [Reduced NADPH---hemoprotein reductase] + Oxygen <=> omega-Hydroxyphylloquinone + [Oxidized NADPH---hemoprotein reductase] + H2O (R10728, EC 1.14.14.78, 1.14.13.194)
* Dihydromonacolin L acid + Oxygen + [Reduced NADPH---hemoprotein reductase] <=> 3alpha-Hydroxy-3,5-dihydromonacolin L acid + [Oxidized NADPH---hemoprotein reductase] + H2O (R10791, EC 1.14.14.124, 1.14.13.197)
* Dihydromonacolin L acid + Oxygen + [Reduced NADPH---hemoprotein reductase] <=> Monacolin L acid + [Oxidized NADPH---hemoprotein reductase] + 2 H2O (R10793, EC 1.14.14.124, 1.14.13.197)
* Monacolin L acid + Oxygen + [Reduced NADPH---hemoprotein reductase] <=> Monacolin J acid + [Oxidized NADPH---hemoprotein reductase] + H2O (R10794, EC 1.14.14.125, 1.14.13.198)
* (4Z,7Z,10Z,13Z,16Z,19Z)-Docosahexaenoic acid + [Reduced NADPH---hemoprotein reductase] + Oxygen <=> 22-Hydroxydocosahexaenoate + [Oxidized NADPH---hemoprotein reductase] + H2O (R10795, EC 1.14.14.79, 1.14.13.199)
* beta-Amyrin + Oxygen + [Reduced NADPH---hemoprotein reductase] <=> Erythrodiol + [Oxidized NADPH---hemoprotein reductase] + H2O (R10921, EC 1.14.14.126, 1.14.13.201)
* Erythrodiol + Oxygen + [Reduced NADPH---hemoprotein reductase] <=> Oleanolic aldehyde + [Oxidized NADPH---hemoprotein reductase] + 2 H2O (R10922, EC 1.14.14.126, 1.14.13.201)
* Oleanolic aldehyde + Oxygen + [Reduced NADPH---hemoprotein reductase] <=> Oleanolic acid + [Oxidized NADPH---hemoprotein reductase] + H2O (R10923, EC 1.14.14.126, 1.14.13.201)
* beta-Amyrin + 3 Oxygen + 3 [Reduced NADPH---hemoprotein reductase] <=> Oleanolic acid + 3 [Oxidized NADPH---hemoprotein reductase] + 4 H2O (R10924, EC 1.14.14.126, 1.14.13.201)
* Farnesoic acid + [Reduced NADPH---hemoprotein reductase] + Oxygen <=> Juvenile hormone III acid + [Oxidized NADPH---hemoprotein reductase] + H2O (R10925, EC 1.14.14.128, 1.14.13.203)
* Oleoyl-CoA + [Reduced NADPH---hemoprotein reductase] + Oxygen <=> 18-Hydroxyoleoyl-CoA + [Oxidized NADPH---hemoprotein reductase] + H2O (R10999, EC 1.14.14.129, 1.14.13.204)
* Linoleoyl-CoA + [Reduced NADPH---hemoprotein reductase] + Oxygen <=> 18-Hydroxylinoleoyl-CoA + [Oxidized NADPH---hemoprotein reductase] + H2O (R11000, EC 1.14.14.129, 1.14.13.204)
* Dodecanoic acid + [Reduced NADPH---hemoprotein reductase] + Oxygen <=> 7-Hydroxydodecanoate + [Oxidized NADPH---hemoprotein reductase] + H2O (R11054, EC 1.14.14.130, 1.14.13.206)
* Myrcene + [Reduced NADPH---hemoprotein reductase] + Oxygen <=> (R)-Ipsdienol + [Oxidized NADPH---hemoprotein reductase] + H2O (R11055, EC 1.14.14.31)
* Bursehernin + [Reduced NADPH---hemoprotein reductase] + Oxygen <=> (-)-5'-Demethylyatein + [Oxidized NADPH---hemoprotein reductase] + H2O (R11211, EC 1.14.14.131, 1.14.13.213)
* 4'-Demethyldeoxypodophyllotoxin + [Reduced NADPH---hemoprotein reductase] + Oxygen <=> 4'-Demethylepipodophyllotoxin + [Oxidized NADPH---hemoprotein reductase] + H2O (R11212, EC 1.14.14.132)
* Matairesinol + [Reduced NADPH---hemoprotein reductase] + Oxygen <=> Pluviatolide + [Oxidized NADPH---hemoprotein reductase] + 2 H2O (R11222, EC 1.14.19.72)
* (S)-Scoulerine + [Reduced NADPH---hemoprotein reductase] + Oxygen <=> (S)-Nandinine + [Oxidized NADPH---hemoprotein reductase] + 2 H2O (R11405, EC 1.14.19.73)
* 4'-O-Methylnorbelladine + [Reduced NADPH---hemoprotein reductase] + Oxygen <=> (4aS,10bR)-Noroxomaritidine + [Oxidized NADPH---hemoprotein reductase] + 2 H2O (R11482, EC 1.14.19.50)
* 4'-O-Methylnorbelladine + [Reduced NADPH---hemoprotein reductase] + Oxygen <=> (4aR,10bS)-Noroxomaritidine + [Oxidized NADPH---hemoprotein reductase] + 2 H2O (R11483, EC 1.14.19.50)
* (E)-2-Methylbutanal oxime + [Reduced NADPH---hemoprotein reductase] + Oxygen <=> (2R)-2-Hydroxy-2-methylbutanenitrile + [Oxidized NADPH---hemoprotein reductase] + 2 H2O (R11597, EC 1.14.14.41)
* (E)-2-Methylpropanal oxime + [Reduced NADPH---hemoprotein reductase] + Oxygen <=> Acetone cyanohydrin + [Oxidized NADPH---hemoprotein reductase] + 2 H2O (R11598, EC 1.14.14.41)
* 2-Methylbutanenitrile + [Reduced NADPH---hemoprotein reductase] + Oxygen <=> (2R)-2-Hydroxy-2-methylbutanenitrile + [Oxidized NADPH---hemoprotein reductase] + H2O (R11640, EC 1.14.14.41)
* Isobutyronitrile + [Reduced NADPH---hemoprotein reductase] + Oxygen <=> Acetone cyanohydrin + [Oxidized NADPH---hemoprotein reductase] + H2O (R11642, EC 1.14.14.41)
* L-Polyhomomethionine + 2 [Reduced NADPH---hemoprotein reductase] + 2 Oxygen <=> omega-(Methylthio)-(E)-alkanal oxime + 2 [Oxidized NADPH---hemoprotein reductase] + CO2 + 3 H2O (R11646, EC 1.14.14.42)
* L-Polyhomomethionine + [Reduced NADPH---hemoprotein reductase] + Oxygen <=> L-N-Hydroxypolyhomomethionine + [Oxidized NADPH---hemoprotein reductase] + H2O (R11647, EC 1.14.14.42)
* L-N-Hydroxypolyhomomethionine + [Reduced NADPH---hemoprotein reductase] + Oxygen <=> L-N,N-Dihydroxypolyhomomethionine + [Oxidized NADPH---hemoprotein reductase] + H2O (R11648, EC 1.14.14.42)
* omega-(Methylthio)-(E)-alkanal oxime + [Reduced NADPH---hemoprotein reductase] + Glutathione + Oxygen <=> (E)-1-(Glutathione-S-yl)-omega-(methylthio)alkylhydroximate + [Oxidized NADPH---hemoprotein reductase] + 2 H2O (R11650, EC 1.14.14.43)
* omega-(Methylthio)-(E)-alkanal oxime + [Reduced NADPH---hemoprotein reductase] + Oxygen <=> 1-aci-Nitro-omega-(methylthio)alkane + [Oxidized NADPH---hemoprotein reductase] + H2O (R11651, EC 1.14.14.43)
* (+)-Sandaracopimaradiene + [Reduced NADPH---hemoprotein reductase] + Oxygen <=> ent-Sandaracopimaradien-3beta-ol + [Oxidized NADPH---hemoprotein reductase] + H2O (R11656, EC 1.14.14.70, 1.14.13.191)
